L-threonine biosynthesis in Chlamydia trachomatis serovar D (strain ATCC VR-885 / DSM 19411 / UW-3/Cx)

Class: Amino-acid biosynthesis

Sub-pathway: L-threonine from L-aspartate
Step 1 of 5: Aspartokinase, gene lysC (CT_362), UniProt O84367, EC 2.7.2.4
  L-aspartate + ATP = 4-phospho-L-aspartate + ADP [RHEA:23776]
